Organism: Pseudomonas aeruginosa PAO1
Location: Cytoplasmic
General function: DNA-templated transcription, elongation, RNA metabolic process, regulation of DNA-templated transcription, elongation
Specific function: bacterial-type RNA polymerase holo enzyme binding, DNA binding, RNA polymerase binding

## Gene Ontology
Function: bacterial-type RNA polymerase holo enzyme binding; DNA binding; RNA polymerase binding
Process: DNA-templated transcription, elongation; RNA metabolic process; regulation of DNA-templated transcription, elongation

Protein: transcription elongation factor GreA (greA, PA4755)